Pathway: pyridoxal 5'-phosphate biosynthesis
Organism: Clostridium botulinum (strain Loch Maree / Type A3)

Class: Cofactor biosynthesis

Member: Pyridoxal 5'-phosphate synthase subunit PdxS, gene pdxS (CLK_2187), UniProt B1KYX5, EC 4.3.3.6
  aldehydo-D-ribose 5-phosphate + D-glyceraldehyde 3-phosphate + L-glutamine = pyridoxal 5'-phosphate + L-glutamate + phosphate + 3 H2O + H(+) [RHEA:31507]
  Evidence for the pathway: by sequence model
Member: Pyridoxal 5'-phosphate synthase subunit PdxT, gene pdxT (CLK_2186), UniProt B1KYX4, EC 4.3.3.6, 3.5.1.2
  aldehydo-D-ribose 5-phosphate + D-glyceraldehyde 3-phosphate + L-glutamine = pyridoxal 5'-phosphate + L-glutamate + phosphate + 3 H2O + H(+) [RHEA:31507]
  L-glutamine + H2O = L-glutamate + NH4(+) [RHEA:15889]
  Evidence for the pathway: by sequence model
